Increased, valve movement leads to Increased, water retention in foot
Key event relationship 1174, AOP-Wiki
Upstream event: Increased, valve movement
Downstream event: Increased, water retention in foot

Part of:
- 5-hydroxytryptamine transporter (5-HTT; SERT) inhibition leading to population decline (AOP 97)